# plant 4,4-dimethylsterol C-4alpha-methyl-monooxygenase
KEGG ortholog K14423
Symbol: SMO1
EC: 1.14.18.10

[Reactions catalysed]
  24-Methylidenecycloartanol + 6 Ferrocytochrome b5 + 3 Oxygen + 6 H+ <=> 3beta-Hydroxy-4beta,14alpha-dimethyl-9beta,19-cyclo-5alpha-ergost-24(24(1))-en-4alpha-carboxylate + 6 Ferricytochrome b5 + 4 H2O (R12377)
  4,4-Dimethyl-5alpha-cholest-7-en-3beta-ol + 3 NADPH + 3 H+ + 3 Oxygen <=> 3beta-Hydroxy-4beta-methyl-5alpha-cholest-7-ene-4alpha-carboxylate + 3 NADP+ + 4 H2O (R10058)

[Pathways]
  Steroid biosynthesis (map00100)
  Metabolic pathways (map01100)
  Biosynthesis of secondary metabolites (map01110)

[Modules]
  Phytosterol biosynthesis, squalene 2,3-epoxide => campesterol/sitosterol (M00917)

[Functional classification]
  Enzymes > 1. Oxidoreductases > 1.14  Acting on paired donors, with incorporation or reduction of molecular oxygen > 1.14.18  With another compound as one donor, and incorporation of one atom of oxygen into the other donor > 1.14.18.10  plant 4,4-dimethylsterol C-4alpha-methyl-monooxygenase

[Genes in model organisms]
  Arabidopsis thaliana (thale cress): SMO1-1, AT4G22755, SMO1-2
  Oryza sativa japonica (Japanese rice): 4331338, 4349278

[References]
  Darnet S and Rahier A. Plant sterol biosynthesis: identification of two distinct families of sterol 4alpha-methyl oxidases. Biochem J 378:889-98 (2004) doi:10.1042/BJ20031572
  Rahier A. Dissecting the sterol C-4 demethylation process in higher plants. From structures and genes to catalytic mechanism. Steroids 76:340-52 (2011) doi:10.1016/j.steroids.2010.11.011
